Category: Lymphoid cells
Organism: Homo sapiens
Source: UniProt tissue, tissue

Members (10):
1. ARHGAP15, FCHO1, IFI16, IRF4, ISG15, JAKMIP1, LCK, RASGRP4, TSPAN4, TWIST2